pla2g4ab (ZFIN:ZDB-GENE-041014-325)
GO-CAM causal activity model. Organism: Danio rerio.

Annotated activities:
- pla2g4ab has glycerophospholipase activity [direct assay: PMID 26644349]
- pla2g4ab acts causally upstream of or within regulation of G1/S transition of mitotic cell cycle [genetic interaction: PMID 26644349]